Ttll7 (MGI:MGI:1918142)
GO-CAM causal activity model. Organism: Mus musculus.

Annotated activities:
- Ttll7 acts causally upstream of or within protein polyglutamylation [PMID 17360631]